Nitrites
Daphnia magna, Comparative Toxicogenomics Database, MeSH D009573

Nitrites results in increased expression of mRNA:
- SOD2 (PMID 24463312)
